Landscape of new drugs in lymphoma
The landscape of new drugs in lymphoma. Anas Younes, et al. Nat Rev Clin Oncol. ;14(6):335-346. PMC5611863, F2

Several small-molecule inhibitors targeting different nodes in this pathway are under development for the treatment of cancer. Currently, idelalisib, which selectively targets the PI3Kδ isoform, is the only PI3K inhibitor to be approved by regulatory agencies is idelalisib.
